Target family: ERK subfamily
Class: enzyme

Members:
- mitogen-activated protein kinase 3: MAPK3 (mitogen-activated protein kinase 3)
- mitogen-activated protein kinase 1: MAPK1 (mitogen-activated protein kinase 1)
- mitogen-activated protein kinase 6: MAPK6 (mitogen-activated protein kinase 6)
- mitogen-activated protein kinase 4: MAPK4 (mitogen-activated protein kinase 4)
- mitogen-activated protein kinase 7: MAPK7 (mitogen-activated protein kinase 7)